A compound

Properties
* Formula: C40H64
* Exact mass: 544.5008
* Mol weight: 544.93

Reactions
* this compound + Acceptor <=> all-trans-Phytofluene + Reduced acceptor (R04786, EC 1.3.5.5)
* Prephytoene diphosphate <=> this compound + Diphosphate (R07270, EC 2.5.1.32)
* 2 Geranylgeranyl diphosphate <=> this compound + 2 Diphosphate (R07916, EC 2.5.1.32)

Pathways
* Carotenoid biosynthesis (map00906)
* Biosynthesis of plant secondary metabolites (map01060)
* Biosynthesis of terpenoids and steroids (map01062)
* Biosynthesis of plant hormones (map01070)

Classification
* Lipids > PR  Prenol lipids > PR01 Isoprenoids > PR0107 C40 isoprenoids (tetraterpenes)
* Phytochemical compounds > Terpenoids > Carotenoids and apocarotenoids > Carotenoids

The compound described above: all-trans-Phytoene
KEGG compound C05413

Cross-references
* CAS: 540-04-5
* PubChem: 7779
* LIPIDMAPS: LMPR01070254
* KNApSAcK: C00000905
* NIKKAJI: J14.118F
